# INK1-Parkin-mediated MFN2 degradation, VCP-OPA1
KEGG network element N01759, Homo sapiens
Type: Reference

[Definition]
VCP -| MFN1/2 == OPA1

[Steps]
1) VCP inhibits MFN1/2 (MFN1, MFN2).
2) MFN1/2 forms a complex with OPA1.

[Genes]
VCP; valosin containing protein (GeneID 7415)
MFN1; mitofusin 1 (GeneID 55669)
MFN2; mitofusin 2 (GeneID 9927)
OPA1; OPA1 mitochondrial dynamin like GTPase (GeneID 4976)

[Network maps]
Mitophagy (nt06536)

[Pathways]
Mitophagy - animal (hsa04137)

[References]
McLelland GL et al. Mfn2 ubiquitination by PINK1/parkin gates the p97-dependent release of ER from mitochondria to drive mitophagy. Elife 7:e32866 (2018) doi:10.7554/eLife.32866
Kim NC et al. VCP is essential for mitochondrial quality control by PINK1/Parkin and this function is impaired by VCP mutations. Neuron 78:65-80 (2013) doi:10.1016/j.neuron.2013.02.029
